Curated chemical-gene interactions, Comparative Toxicogenomics Database (part 18 of 27)
Organism: Mus musculus

- [the compound deficiency co-treated with Choline deficiency co-treated with Folic Acid deficiency] results in increased expression of PHLDA3 mRNA (PMID 20938992)
- [the compound deficiency co-treated with Choline deficiency co-treated with Folic Acid deficiency] results in decreased methylation of PHLDB1 gene (PMID 20938992)
- [the compound deficiency co-treated with Choline deficiency co-treated with Folic Acid deficiency] results in decreased methylation of PHLDB2 gene (PMID 20938992)
- [the compound deficiency co-treated with Choline deficiency co-treated with Folic Acid deficiency] results in increased methylation of PHLDB3 gene (PMID 20938992)
- [the compound deficiency co-treated with Choline deficiency co-treated with Folic Acid deficiency] results in decreased expression of PHTF2 mRNA (PMID 20938992)
- [the compound deficiency co-treated with Choline deficiency co-treated with Folic Acid deficiency] results in increased methylation of and results in decreased expression of PHTF2 (PMID 20938992)
- [the compound deficiency co-treated with Choline deficiency co-treated with Folic Acid deficiency] results in increased methylation of PHTF2 gene (PMID 20938992)
- [the compound deficiency co-treated with Choline deficiency co-treated with Folic Acid deficiency] results in decreased methylation of PIAS1 gene (PMID 20938992)
- [the compound deficiency co-treated with Choline deficiency co-treated with Folic Acid deficiency] results in decreased methylation of PIF1 gene (PMID 20938992)
- [the compound deficiency co-treated with Choline deficiency co-treated with Folic Acid deficiency] results in increased expression of PIGA mRNA (PMID 20938992)
- [the compound deficiency co-treated with Choline deficiency co-treated with Folic Acid deficiency] results in increased methylation of PIGA gene (PMID 20938992)
- [the compound deficiency co-treated with Choline deficiency co-treated with Folic Acid deficiency] results in decreased methylation of PIGB gene (PMID 20938992)
- [the compound deficiency co-treated with Choline deficiency co-treated with Folic Acid deficiency] results in decreased methylation of PIGQ gene (PMID 20938992)
- [the compound deficiency co-treated with Choline deficiency co-treated with Folic Acid deficiency] results in decreased methylation of PIGW gene (PMID 20938992)
- [the compound deficiency co-treated with Choline deficiency co-treated with Folic Acid deficiency] results in decreased methylation of PIGY gene (PMID 20938992)
- [the compound deficiency co-treated with Choline deficiency co-treated with Folic Acid deficiency] results in increased methylation of PIK3IP1 gene (PMID 20938992)
- [the compound deficiency co-treated with Choline deficiency co-treated with Folic Acid deficiency] results in increased methylation of PIK3R3 gene (PMID 20938992)
- [the compound deficiency co-treated with Choline deficiency co-treated with Folic Acid deficiency] results in increased expression of PIK3R5 mRNA (PMID 20938992)
- [the compound deficiency co-treated with Choline deficiency co-treated with Folic Acid deficiency] results in decreased methylation of PIM1 gene (PMID 20938992)
- [the compound deficiency co-treated with Choline deficiency co-treated with Folic Acid deficiency] results in increased expression of PIP4K2A mRNA (PMID 20938992)
- [the compound deficiency co-treated with Choline deficiency co-treated with Folic Acid deficiency] results in increased methylation of PIP4K2B gene (PMID 20938992)
- [the compound deficiency co-treated with Choline deficiency co-treated with Folic Acid deficiency] results in increased methylation of PITPNA gene (PMID 20938992)
- [the compound deficiency co-treated with Choline deficiency co-treated with Folic Acid deficiency] results in decreased expression of PITPNC1 mRNA (PMID 20938992)
- [the compound deficiency co-treated with Choline deficiency co-treated with Folic Acid deficiency] results in increased methylation of PITPNM1 gene (PMID 20938992)
- [the compound deficiency co-treated with Choline deficiency co-treated with Folic Acid deficiency] results in decreased methylation of PITX2 gene (PMID 20938992)
- [the compound deficiency co-treated with Choline deficiency co-treated with Folic Acid deficiency] results in increased expression of PIWIL2 mRNA (PMID 20938992)
- [the compound deficiency co-treated with Choline deficiency co-treated with Folic Acid deficiency] results in increased expression of PKD2L2 mRNA (PMID 20938992)
- [the compound deficiency co-treated with Choline deficiency co-treated with Folic Acid deficiency] results in increased methylation of PKDREJ gene (PMID 20938992)
- [the compound deficiency co-treated with Choline deficiency co-treated with Folic Acid deficiency] results in increased expression of PKHD1 mRNA (PMID 20938992)
- [the compound deficiency co-treated with Choline deficiency co-treated with Folic Acid deficiency] results in increased expression of PKIA mRNA (PMID 20938992)
- [the compound deficiency co-treated with Choline deficiency co-treated with Folic Acid deficiency] results in increased expression of PKIB mRNA (PMID 20938992)
- [the compound deficiency co-treated with Choline deficiency co-treated with Folic Acid deficiency] results in increased methylation of PKIG gene (PMID 20938992)
- 3,4,5,3',4'-pentachlorobiphenyl promotes the reaction [[the compound deficiency co-treated with Choline deficiency] results in decreased expression of PKLR mRNA] (PMID 28973532)
- [the compound deficiency co-treated with Choline deficiency] results in decreased expression of PKLR mRNA (PMID 28973532)
- [the compound deficiency co-treated with Choline deficiency co-treated with Folic Acid deficiency] results in increased expression of PKM mRNA (PMID 20938992)
- [the compound deficiency co-treated with Choline deficiency co-treated with Folic Acid deficiency] results in increased methylation of PKM gene (PMID 20938992)
- [the compound deficiency co-treated with Choline deficiency co-treated with Folic Acid deficiency] results in increased expression of PKP1 mRNA (PMID 20938992)
- [the compound deficiency co-treated with Choline deficiency co-treated with Folic Acid deficiency] results in increased expression of PLA2G4A mRNA (PMID 20938992)
- [the compound deficiency co-treated with Choline deficiency co-treated with Folic Acid deficiency] results in increased expression of PLA2G5 mRNA (PMID 20938992)
- [Choline deficiency co-treated with Folic Acid deficiency co-treated with the compound deficiency] results in increased expression of PLA2G7 mRNA (PMID 29127188)
- [the compound deficiency co-treated with Choline deficiency co-treated with Folic Acid deficiency] results in increased expression of PLA2G7 mRNA (PMID 20938992)
- [the compound deficiency co-treated with Choline deficiency co-treated with Folic Acid deficiency] results in increased expression of PLAC8 mRNA (PMID 20938992)
- [the compound deficiency co-treated with Choline deficiency co-treated with Folic Acid deficiency] results in increased expression of PLAGL1 mRNA (PMID 20938992)
- [the compound deficiency co-treated with Choline deficiency co-treated with Folic Acid deficiency] results in increased expression of PLAT mRNA (PMID 20938992)
- [the compound deficiency co-treated with Choline deficiency co-treated with Folic Acid deficiency] results in increased expression of PLAU mRNA (PMID 20938992)
- [Choline deficiency co-treated with Folic Acid deficiency co-treated with the compound deficiency] results in increased expression of PLAUR mRNA (PMID 29127188)
- [the compound deficiency co-treated with Choline deficiency co-treated with Folic Acid deficiency] results in increased expression of PLAUR mRNA (PMID 20938992)
- [the compound deficiency co-treated with Choline deficiency co-treated with Folic Acid deficiency] results in decreased expression of PLCB1 mRNA (PMID 20938992)
- [the compound deficiency co-treated with Choline deficiency co-treated with Folic Acid deficiency] results in decreased methylation of and results in increased expression of PLCD1 (PMID 20938992)
- [the compound deficiency co-treated with Choline deficiency co-treated with Folic Acid deficiency] results in decreased methylation of PLCD1 gene (PMID 20938992)
- [the compound deficiency co-treated with Choline deficiency co-treated with Folic Acid deficiency] results in increased expression of PLCD1 mRNA (PMID 20938992)
- [the compound deficiency co-treated with Choline deficiency co-treated with Folic Acid deficiency] results in increased expression of PLCD3 mRNA (PMID 20938992)
- [the compound deficiency co-treated with Choline deficiency co-treated with Folic Acid deficiency] results in increased expression of PLCE1 mRNA (PMID 20938992)
- [the compound deficiency co-treated with Choline deficiency co-treated with Folic Acid deficiency] results in decreased expression of PLCG1 mRNA (PMID 20938992)
- [the compound deficiency co-treated with Choline deficiency co-treated with Folic Acid deficiency] results in increased expression of PLEK mRNA (PMID 20938992)
- [the compound deficiency co-treated with Choline deficiency co-treated with Folic Acid deficiency] results in increased expression of PLEK2 mRNA (PMID 20938992)
- [the compound deficiency co-treated with Choline deficiency co-treated with Folic Acid deficiency] results in increased expression of PLEKHA1 mRNA (PMID 20938992)
- [the compound deficiency co-treated with Choline deficiency co-treated with Folic Acid deficiency] results in increased expression of PLEKHA2 mRNA (PMID 20938992)
- [the compound deficiency co-treated with Choline deficiency co-treated with Folic Acid deficiency] results in increased expression of PLEKHA4 mRNA (PMID 20938992)
- [the compound deficiency co-treated with Choline deficiency co-treated with Folic Acid deficiency] results in increased expression of PLEKHH1 mRNA (PMID 20938992)
- [the compound deficiency co-treated with Choline deficiency co-treated with Folic Acid deficiency] results in decreased methylation of PLEKHH2 gene (PMID 20938992)
- [the compound deficiency co-treated with Choline deficiency co-treated with Folic Acid deficiency] results in decreased expression of PLG mRNA (PMID 20938992)
- [the compound deficiency co-treated with Choline deficiency co-treated with Folic Acid deficiency] results in increased expression of PLK1 mRNA (PMID 20938992)
- [the compound deficiency co-treated with Choline deficiency co-treated with Folic Acid deficiency] results in decreased methylation of and results in increased expression of PLOD2 (PMID 20938992)
- [the compound deficiency co-treated with Choline deficiency co-treated with Folic Acid deficiency] results in decreased methylation of PLOD2 gene (PMID 20938992)
- [the compound deficiency co-treated with Choline deficiency co-treated with Folic Acid deficiency] results in increased expression of PLOD2 mRNA (PMID 20938992)
- [the compound deficiency co-treated with Choline deficiency co-treated with Folic Acid deficiency] results in decreased methylation of PLOD3 gene (PMID 20938992)
- [the compound deficiency co-treated with Choline deficiency] results in increased expression of PLOD3 mRNA (PMID 22915297)
- Quercetin inhibits the reaction [[the compound deficiency co-treated with Choline deficiency] results in increased expression of PLOD3 mRNA] (PMID 22915297)
- [the compound deficiency co-treated with Choline deficiency co-treated with Folic Acid deficiency] results in increased expression of PLP2 mRNA (PMID 20938992)
- [the compound deficiency co-treated with Choline deficiency co-treated with Folic Acid deficiency] results in decreased expression of PLPBP mRNA (PMID 20938992)
- [the compound deficiency co-treated with Choline deficiency co-treated with Folic Acid deficiency] results in decreased expression of PLPP3 mRNA (PMID 20938992)
- [the compound deficiency co-treated with Choline deficiency co-treated with Folic Acid deficiency] results in increased expression of PLSCR1 mRNA (PMID 20938992)
- [the compound deficiency co-treated with Choline deficiency co-treated with Folic Acid deficiency] results in increased expression of PLSCR4 mRNA (PMID 20938992)
- [the compound deficiency co-treated with Choline deficiency co-treated with Folic Acid deficiency] results in decreased methylation of PLVAP gene (PMID 20938992)
- [the compound deficiency co-treated with Choline deficiency co-treated with Folic Acid deficiency] results in increased expression of PLXDC2 mRNA (PMID 20938992)
- [the compound deficiency co-treated with Choline deficiency co-treated with Folic Acid deficiency] results in increased methylation of PLXNA3 gene (PMID 20938992)
- [the compound deficiency co-treated with Choline deficiency co-treated with Folic Acid deficiency] results in increased expression of PMAIP1 mRNA (PMID 20938992)
- [the compound deficiency co-treated with Choline deficiency co-treated with Folic Acid deficiency] results in decreased methylation of PMF1 gene (PMID 20938992)
- [the compound deficiency co-treated with Choline deficiency co-treated with Folic Acid deficiency] results in decreased methylation of PMM2 gene (PMID 20938992)
- [the compound deficiency co-treated with Choline deficiency co-treated with Folic Acid deficiency] results in increased expression of PMP22 mRNA (PMID 20938992)
- [the compound deficiency co-treated with Choline deficiency co-treated with Folic Acid deficiency] results in increased expression of PNCK mRNA (PMID 20938992)
- [the compound deficiency co-treated with Choline deficiency co-treated with Folic Acid deficiency] results in decreased expression of PNKD mRNA (PMID 20938992)
- [Choline deficiency co-treated with the compound deficiency] results in increased expression of PNPLA2 mRNA (PMID 25178843)
- [the compound deficiency co-treated with Choline deficiency co-treated with Folic Acid deficiency] results in decreased methylation of PNPLA2 gene (PMID 20938992)
- the compound inhibits the reaction [[Choline deficiency co-treated with the compound deficiency] results in increased expression of PNPLA2 mRNA] (PMID 25178843)
- [the compound deficiency co-treated with Choline deficiency co-treated with Folic Acid deficiency] results in decreased methylation of PNPLA3 gene (PMID 20938992)
- [the compound deficiency co-treated with Choline deficiency co-treated with Folic Acid deficiency] results in decreased methylation of PNPLA8 gene (PMID 20938992)
- [the compound deficiency co-treated with Choline deficiency co-treated with Folic Acid deficiency] results in decreased methylation of PNRC1 gene (PMID 20938992)
- [the compound deficiency co-treated with Choline deficiency co-treated with Folic Acid deficiency] results in increased expression of PODXL2 mRNA (PMID 20938992)
- [the compound deficiency co-treated with Choline deficiency co-treated with Folic Acid deficiency] results in decreased methylation of POGZ gene (PMID 20938992)
- [the compound deficiency co-treated with Choline deficiency co-treated with Folic Acid deficiency] results in increased methylation of POLA1 gene (PMID 20938992)
- [the compound deficiency co-treated with Choline deficiency co-treated with Folic Acid deficiency] results in increased expression of POLE2 mRNA (PMID 20938992)
- [the compound deficiency co-treated with Choline deficiency co-treated with Folic Acid deficiency] results in decreased methylation of POLE3 gene (PMID 20938992)
- [the compound deficiency co-treated with Choline deficiency co-treated with Folic Acid deficiency] results in increased methylation of POLI gene (PMID 20938992)
- [the compound deficiency co-treated with Choline deficiency co-treated with Folic Acid deficiency] results in increased expression of POLR1A mRNA (PMID 20938992)
- [the compound deficiency co-treated with Choline deficiency co-treated with Folic Acid deficiency] results in increased methylation of POLR2A gene (PMID 20938992)
- [the compound deficiency co-treated with Choline deficiency co-treated with Folic Acid deficiency] results in decreased methylation of POLR2E gene (PMID 20938992)
- [the compound deficiency co-treated with Choline deficiency co-treated with Folic Acid deficiency] results in increased methylation of POLR3B gene (PMID 20938992)
- [the compound deficiency co-treated with Choline deficiency co-treated with Folic Acid deficiency] results in increased methylation of POLR3D gene (PMID 20938992)
- [the compound deficiency co-treated with Choline deficiency co-treated with Folic Acid deficiency] results in decreased methylation of POMGNT1 gene (PMID 20938992)
- [the compound results in increased abundance of Homocysteine] which results in decreased activity of PON1 protein (PMID 19028542)
- [the compound deficiency co-treated with Choline deficiency co-treated with Folic Acid deficiency] results in increased expression of POPDC1 mRNA (PMID 20938992)
- [the compound deficiency co-treated with Choline deficiency co-treated with Folic Acid deficiency] results in increased methylation of POPDC3 gene (PMID 20938992)
- [the compound deficiency co-treated with Choline deficiency co-treated with Folic Acid deficiency] results in increased expression of POSTN mRNA (PMID 20938992)
- [the compound deficiency co-treated with Choline deficiency co-treated with Folic Acid deficiency] results in increased methylation of POT1B gene (PMID 20938992)
- [the compound deficiency co-treated with Choline deficiency co-treated with Folic Acid deficiency] results in decreased methylation of POU2F2 gene (PMID 20938992)
- [the compound deficiency co-treated with Choline deficiency co-treated with Folic Acid deficiency] results in increased methylation of POU3F1 gene (PMID 20938992)
- [the compound deficiency co-treated with Choline deficiency co-treated with Folic Acid deficiency] results in decreased methylation of POU4F2 gene (PMID 20938992)
- [the compound deficiency co-treated with Choline deficiency co-treated with Folic Acid deficiency] results in decreased methylation of PPAN gene (PMID 20938992)
- 3,4,5,3',4'-pentachlorobiphenyl promotes the reaction [[the compound deficiency co-treated with Choline deficiency] results in decreased expression of PPARA mRNA] (PMID 28973532)
- alisol A 24-acetate inhibits the reaction [[the compound deficiency co-treated with Choline deficiency] results in decreased expression of PPARA mRNA] (PMID 27773935)
- [Betaine co-treated with Choline co-treated with Folic Acid co-treated with the compound co-treated with Vitamin B 12 co-treated with Zinc Sulfate co-treated with Ethanol] results in increased expression of PPARA protein (PMID 20118189)
- Chenodeoxycholic Acid inhibits the reaction [[the compound deficiency co-treated with Choline deficiency] results in decreased expression of PPARA mRNA] (PMID 27773935)
- [the compound deficiency co-treated with Choline deficiency co-treated with 3,4,5,3',4'-pentachlorobiphenyl] results in decreased expression of PPARA mRNA (PMID 28163111)
- [the compound deficiency co-treated with Choline deficiency co-treated with Folic Acid deficiency] results in decreased expression of PPARA mRNA (PMID 20938992, 22872676)
- [the compound deficiency co-treated with Choline deficiency] results in decreased expression of PPARA mRNA (PMID 25712622, 27773935)
- [the compound deficiency co-treated with Choline deficiency] results in increased expression of PPARA mRNA (PMID 18952117, 28973532)
- pregna-4,17-diene-3,16-dione inhibits the reaction [alisol A 24-acetate inhibits the reaction [[the compound deficiency co-treated with Choline deficiency] results in decreased expression of PPARA mRNA]] (PMID 27773935)
- Quercetin inhibits the reaction [[the compound deficiency co-treated with Choline deficiency] results in decreased expression of PPARA mRNA] (PMID 25712622)
- 3,4,5,3',4'-pentachlorobiphenyl promotes the reaction [[the compound deficiency co-treated with Choline deficiency] results in decreased expression of PPARG mRNA] (PMID 28973532)
- [Dietary Fats co-treated with Choline deficiency co-treated with the compound deficiency] results in decreased expression of PPARG mRNA (PMID 18991162)
- [Dietary Fats co-treated with Choline deficiency co-treated with the compound deficiency] results in decreased expression of PPARG protein (PMID 18991162)
- [the compound deficiency co-treated with Choline deficiency] results in decreased expression of PPARG mRNA (PMID 28973532)
- Rosiglitazone inhibits the reaction [[Dietary Fats co-treated with Choline deficiency co-treated with the compound deficiency] results in decreased expression of PPARG mRNA] (PMID 18991162)
- Rosiglitazone inhibits the reaction [[Dietary Fats co-treated with Choline deficiency co-treated with the compound deficiency] results in decreased expression of PPARG protein] (PMID 18991162)
- [the compound deficiency co-treated with Choline deficiency co-treated with Folic Acid deficiency] results in decreased methylation of PPIF gene (PMID 20938992)
- [the compound deficiency co-treated with Choline deficiency co-treated with Folic Acid deficiency] results in decreased methylation of PPIL4 gene (PMID 20938992)
- [the compound deficiency co-treated with Choline deficiency co-treated with Folic Acid deficiency] results in increased expression of PPL mRNA (PMID 20938992)
- [the compound deficiency co-treated with Choline deficiency co-treated with Folic Acid deficiency] results in decreased methylation of PPM1A gene (PMID 20938992)
- [the compound deficiency co-treated with Choline deficiency co-treated with Folic Acid deficiency] results in increased methylation of PPM1D gene (PMID 20938992)
- [the compound deficiency co-treated with Choline deficiency co-treated with Folic Acid deficiency] results in decreased expression of PPM1L mRNA (PMID 20938992)
- [the compound deficiency co-treated with Choline deficiency co-treated with Folic Acid deficiency] results in increased methylation of PPP1CA gene (PMID 20938992)
- [the compound deficiency co-treated with Choline deficiency co-treated with Folic Acid deficiency] results in decreased expression of PPP1R10 mRNA (PMID 20938992)
- [the compound deficiency co-treated with Choline deficiency co-treated with Folic Acid deficiency] results in increased methylation of PPP1R14A gene (PMID 20938992)
- [the compound deficiency co-treated with Choline deficiency co-treated with Folic Acid deficiency] results in decreased expression of PPP1R15B mRNA (PMID 20938992)
- [the compound deficiency co-treated with Choline deficiency co-treated with Folic Acid deficiency] results in increased methylation of PPP1R16B gene (PMID 20938992)
- [the compound deficiency co-treated with Choline deficiency co-treated with Folic Acid deficiency] results in decreased expression of PPP1R3C mRNA (PMID 20938992)
- [the compound deficiency co-treated with Choline deficiency co-treated with Folic Acid deficiency] results in increased expression of PPP1R3F mRNA (PMID 20938992)
- [the compound co-treated with Choline co-treated with Folic Acid co-treated with Betaine co-treated with Vitamin B 12 co-treated with Zinc] results in decreased expression of PPP1R3G mRNA (PMID 33549593)
- [the compound deficiency co-treated with Choline deficiency co-treated with Folic Acid deficiency] results in decreased expression of PPP1R9A mRNA (PMID 20938992)
- [the compound deficiency co-treated with Choline deficiency co-treated with Folic Acid deficiency] results in decreased methylation of PPP1R9B gene (PMID 20938992)
- [the compound deficiency co-treated with Choline deficiency co-treated with Folic Acid deficiency] results in increased methylation of PPP2CA gene (PMID 20938992)
- [the compound deficiency co-treated with Choline deficiency co-treated with Folic Acid deficiency] results in increased methylation of PPP2R2C gene (PMID 20938992)
- [the compound deficiency co-treated with Choline deficiency co-treated with Folic Acid deficiency] results in decreased expression of PPP2R5A mRNA (PMID 20938992)
- [the compound deficiency co-treated with Choline deficiency co-treated with Folic Acid deficiency] results in increased methylation of and results in decreased expression of PPP2R5A (PMID 20938992)
- [the compound deficiency co-treated with Choline deficiency co-treated with Folic Acid deficiency] results in increased methylation of PPP2R5A gene (PMID 20938992)
- [the compound deficiency co-treated with Choline deficiency co-treated with Folic Acid deficiency] results in decreased expression of PPP2R5E mRNA (PMID 20938992)
- [the compound deficiency co-treated with Choline deficiency co-treated with Folic Acid deficiency] results in increased methylation of PPP2R5E gene (PMID 20938992)
- [the compound deficiency co-treated with Choline deficiency co-treated with Folic Acid deficiency] results in increased expression of PPP3CC mRNA (PMID 20938992)
- [the compound deficiency co-treated with Choline deficiency co-treated with Folic Acid deficiency] results in decreased methylation of PPP4R1L gene (PMID 20938992)
- [the compound deficiency co-treated with Choline deficiency co-treated with Folic Acid deficiency] results in increased expression of PPP6R3 mRNA (PMID 20938992)
- [the compound deficiency co-treated with Choline deficiency co-treated with Folic Acid deficiency] results in increased methylation of PPP6R3 gene (PMID 20938992)
- [the compound deficiency co-treated with Choline deficiency co-treated with Folic Acid deficiency] results in decreased methylation of PPRC1 gene (PMID 20938992)
- [the compound deficiency co-treated with Choline deficiency co-treated with Folic Acid deficiency] results in increased expression of PPT1 mRNA (PMID 20938992)
- [the compound deficiency co-treated with Choline deficiency co-treated with Folic Acid deficiency] results in increased expression of PRDM1 mRNA (PMID 20938992)
- [the compound deficiency co-treated with Choline deficiency co-treated with Folic Acid deficiency] results in decreased methylation of PRDM12 gene (PMID 20938992)
- [the compound deficiency co-treated with Choline deficiency co-treated with Folic Acid deficiency] results in increased methylation of PRDM13 gene (PMID 20938992)
- [the compound deficiency co-treated with Choline deficiency co-treated with Folic Acid deficiency] results in decreased methylation of and results in increased expression of PRDM16 (PMID 20938992)
- [the compound deficiency co-treated with Choline deficiency co-treated with Folic Acid deficiency] results in decreased methylation of PRDM16 gene (PMID 20938992)
- [the compound deficiency co-treated with Choline deficiency co-treated with Folic Acid deficiency] results in increased expression of PRDM16 mRNA (PMID 20938992)
- [the compound deficiency co-treated with Choline deficiency co-treated with Folic Acid deficiency] results in increased expression of PRDM5 mRNA (PMID 20938992)
- [the compound deficiency co-treated with Choline deficiency co-treated with Folic Acid deficiency] results in increased methylation of PRDX5 gene (PMID 20938992)
- [the compound deficiency co-treated with Choline deficiency co-treated with Folic Acid deficiency] results in decreased expression of PRDX6-PS2 mRNA (PMID 20938992)
- [the compound deficiency co-treated with Choline deficiency co-treated with Folic Acid deficiency] results in decreased methylation of PREX2 gene (PMID 20938992)
- [the compound deficiency co-treated with Choline deficiency co-treated with Folic Acid deficiency] results in decreased methylation of PRICKLE1 gene (PMID 20938992)
- [the compound deficiency co-treated with Choline deficiency co-treated with Folic Acid deficiency] results in increased expression of PRKAB2 mRNA (PMID 20938992)
- [the compound deficiency co-treated with Choline deficiency co-treated with Folic Acid deficiency] results in increased methylation of PRKAG1 gene (PMID 20938992)
- [the compound deficiency co-treated with Choline deficiency co-treated with Folic Acid deficiency] results in decreased methylation of PRKAG2 gene (PMID 20938992)
- [the compound deficiency co-treated with Choline deficiency co-treated with Folic Acid deficiency] results in decreased methylation of PRKAR2A gene (PMID 20938992)
- [the compound deficiency co-treated with Choline deficiency co-treated with Folic Acid deficiency] results in decreased methylation of and results in increased expression of PRKCB (PMID 20938992)
- [the compound deficiency co-treated with Choline deficiency co-treated with Folic Acid deficiency] results in decreased methylation of PRKCB gene (PMID 20938992)
- [the compound deficiency co-treated with Choline deficiency co-treated with Folic Acid deficiency] results in decreased methylation of PRKRIP1 gene (PMID 20938992)
- [the compound deficiency co-treated with Choline deficiency co-treated with Folic Acid deficiency] results in increased methylation of PRMT1 gene (PMID 20938992)
- [the compound deficiency co-treated with Choline deficiency co-treated with Folic Acid deficiency] results in increased expression of PRMT2 mRNA (PMID 20938992)
- [the compound deficiency co-treated with Choline deficiency co-treated with Folic Acid deficiency] results in decreased methylation of PRMT5 gene (PMID 20938992)
- [the compound deficiency co-treated with Choline deficiency co-treated with Folic Acid deficiency] results in increased expression of PROCR mRNA (PMID 20938992)

Compound: Methionine (MeSH D008715)
